# Ep300
Organism: Mus musculus
Protein name: Histone acetyltransferase p300

Ligands in cell-cell communication lists:
- Ctf1 (Cardiotrophin-1): listed by Ding 2016